Organism: Mus musculus

Ligands in cell-cell communication lists:
- Fasl: listed by Ding 2016

Receptor: Fgr
Protein name: Tyrosine-protein kinase Fgr